Drug: Caroxazone (USAN/INN)
KEGG drug D03409

[Properties]
  Formula: C10H10N2O3
  Exact mass: 206.0691
  Mol weight: 206.20

[Efficacy]
  Antidepressant, Monoamine oxidase (MAO) inhibitor

[Targets]
  MAO

[Pathways of the targets]
  Glycine, serine and threonine metabolism (hsa00260)
  Arginine and proline metabolism (hsa00330)
  Histidine metabolism (hsa00340)
  Tyrosine metabolism (hsa00350)
  Phenylalanine metabolism (hsa00360)
  Tryptophan metabolism (hsa00380)
  Drug metabolism - cytochrome P450 (hsa00982)
  Serotonergic synapse (hsa04726)
  Dopaminergic synapse (hsa04728)

[Interactions]
  Drug interaction

[Class]
  Neuropsychiatric agent
  DG01568  MAO inhibitor
  DG01519  Non-selective monoamine oxidase inhibitor

[Classification]
  Drug groups > Neuropsychiatric agent > DG01568  MAO inhibitor > DG01519  Non-selective monoamine oxidase inhibitor
  Target-based classification of drugs > Enzymes > Oxidoreductases (EC1) > Amine oxidases > MAO

[Cross-references]
  CAS: 18464-39-6
  PubChem: 17397549
  LigandBox: D03409
  J-GLOBAL: J10.998C
